Reaction class: C8x-C8y:*-O2a:C8y+C8y-C8y+C8y; C8x-C8y:*-O2a:C8y+C8y-C8y+C8y; O1a-O2a:*-C1a:C8y-C8y; O1a-O2a:*-C1a:C8y-C8y
KEGG reaction class RC02254 (atom-type changes at the reaction centre, the different atoms and the matched atoms)

Substrate-product pairs:
- Melicopicine / 1,3-Dihydroxy-N-methylacridone

Reactions:
- 1,3-Dihydroxy-N-methylacridone <=> Melicopicine (R08470)

Pathways:
- Biosynthesis of various alkaloids (rn00996)
- Biosynthesis of secondary metabolites (rn01110)
